Pathway: selenocysteinyl-tRNA(Sec) biosynthesis
Organism: Nitratiruptor sp. (strain SB155-2)

Class: Aminoacyl-tRNA biosynthesis

Sub-pathway: L-seryl-tRNA(Sec) from L-serine and tRNA(Sec)
Step 1 of 1: Serine--tRNA ligase, gene serS (NIS_1379), UniProt A6Q4S8, EC 6.1.1.11
  tRNA(Ser) + L-serine + ATP = L-seryl-tRNA(Ser) + AMP + diphosphate + H(+) [RHEA:12292]
  tRNA(Sec) + L-serine + ATP = L-seryl-tRNA(Sec) + AMP + diphosphate + H(+) [RHEA:42580]
  Location: Cytoplasm
  Evidence for the pathway: by sequence model
